Complex: TRAPP II complex
Organism: Saccharomyces cerevisiae S288C
Complex Portal accession: CPX-1939
Also called: Transport protein particle II complex
Assembly: Hetero 22-mer

Tethering complexes which provide the initial recognition event that links a particular vesicle with its target membrane. Participates in intra-Golgi and endosome-Golgi transport. Binds to a component of the COPI coat. BET3, BET5, TRS23, and TRS31 create a catalytic site for promoting GDP/GTP exchange in YPT1.

Properties: The estimated size of TRAPPII is most consistent with the formation of a stable dimeric complex. EMD studies suggest that the nine TRAPPII components form a core complex that dimerizes into a three-layered, diamond-shaped structure. The three TRAPPII-specific subunits cap the ends and form the middle layer responsible for dimerization.

Gene Ontology: intra-Golgi vesicle-mediated transport (GO:0006891); retrograde transport, endosome to Golgi (GO:0042147); TRAPPII protein complex (GO:1990071); guanyl-nucleotide exchange factor activity (GO:0005085)

Components:
- TCA17 (TRAPP-associated protein TCA17, UniProt P32613), 2 copies
- TRS65 (Trafficking protein particle complex II-specific subunit 65, UniProt P32893), 2 copies
- BET3 (Trafficking protein particle complex subunit BET3, UniProt P36149), 4 copies
- TRS20 (Trafficking protein particle complex subunit 20, UniProt P38334), 2 copies
- TRS31 (Trafficking protein particle complex subunit 31, UniProt Q03337), 2 copies
- BET5 (Trafficking protein particle complex subunit BET5, UniProt Q03630), 2 copies
- TRS130 (Trafficking protein particle complex II-specific subunit 130, UniProt Q03660), 2 copies
- TRS23 (Trafficking protein particle complex subunit 23, UniProt Q03784), 2 copies
- TRS120 (Trafficking protein particle complex II-specific subunit 120, UniProt Q04183), 2 copies
- TRS33 (Trafficking protein particle complex subunit 33, UniProt Q99394), 2 copies

EMDB maps: 5213, 5214
Evidence: physical interaction evidence used in manual assertion (ECO:0000353); intact:EBI-6550305
References: PMID 22669257